One subsystem of Published model iMH551, a genome-scale metabolic model of an organism that the file does not name: 96 reactions.
The model file names no subsystems; reactions are grouped by the subsystem or pathway that their identifiers have in BiGG, VMH, KEGG or MetaCyc, so a group may be only a fragment of its pathway.

1. probable ATP-dependentDNAhelicaseRecQ
   Isomaltose(extracellular) [extracellular] -> Isomaltose [no Compartment]

2. menaquinol oxidase
   Cytochrome_b_reduced [no Compartment] + 2 H [no Compartment] + 0.5 Oxygen [no Compartment] <-> Cytochrome b [no Compartment] + H2O [no Compartment] + 2 H(extracellular) [extracellular]

3. ATPsynthase complex
   ADP [no Compartment] + 2.4 H(extracellular) [extracellular] + Orthophosphate [no Compartment] -> ATP [no Compartment] + 2.4 H [no Compartment] + H2O [no Compartment]

4. Lactate permease
   H(extracellular) [extracellular] + (R)-Lactate(extracellular) [extracellular] <-> H [no Compartment] + (R)-Lactate [no Compartment]

5. Lactate permease
   H(extracellular) [extracellular] + (S)-Lactate(extracellular) [extracellular] <-> H [no Compartment] + (S)-Lactate [no Compartment]

6. acetate permease
   Acetate(extracellular) [extracellular] + H(extracellular) [extracellular] <-> Acetate [no Compartment] + H [no Compartment]

7. hypothetical protein, similar to magnesium citrate secondary transporter
   H(extracellular) [extracellular] + Mg2(extracellular) [extracellular] -> H [no Compartment] + Mg2 [no Compartment]

8. D-serine/D-alanine/glycine transporter
   D-Alanine(extracellular) [extracellular] + H(extracellular) [extracellular] -> D-Alanine [no Compartment] + H [no Compartment]

9. Sugar-P:Pi antiporter: hexose phosphate transport protein
   D-Fructose_6-phosphate [no Compartment] + H(extracellular) [extracellular] <-> D-Fructose_6-phosphate(extracellular) [extracellular] + H [no Compartment]

10. Sugar-P:Pi antiporter: hexose phosphate transport protein
   D-Galactose_6-phosphate [no Compartment] + H(extracellular) [extracellular] <-> D-Galactose_6-phosphate(extracellular) [extracellular] + H [no Compartment]

11. gluconate permease
   D-Gluconic_acid(extracellular) [extracellular] + H(extracellular) [extracellular] -> D-Gluconic_acid [no Compartment] + H [no Compartment]

12. Sugar-P:Pi antiporter: hexose phosphate transport protein
   D-Glucose_1-phosphate [no Compartment] + H(extracellular) [extracellular] <-> D-Glucose_1-phosphate(extracellular) [extracellular] + H [no Compartment]

13. Sugar-P:Pi antiporter: hexose phosphate transport protein
   D-Glucose_6-phosphate [no Compartment] + H(extracellular) [extracellular] <-> D-Glucose_6-phosphate(extracellular) [extracellular] + H [no Compartment]

14. Sugar-P:Pi antiporter: hexose phosphate transport protein
   D-Mannose_6-phosphate [no Compartment] + H(extracellular) [extracellular] <-> D-Mannose_6-phosphate(extracellular) [extracellular] + H [no Compartment]

15. D-serine/D-alanine/glycine transporter
   D-Serine(extracellular) [extracellular] + H(extracellular) [extracellular] -> D-Serine [no Compartment] + H [no Compartment]

16. Sugar-P:Pi antiporter: hexose phosphate transport protein
   D-Tagatose_6-phosphate [no Compartment] + H(extracellular) [extracellular] <-> D-Tagatose_6-phosphate(extracellular) [extracellular] + H [no Compartment]

17. D-serine/D-alanine/glycine transporter
   Glycine(extracellular) [extracellular] + H(extracellular) [extracellular] -> Glycine [no Compartment] + H [no Compartment]

18. Lactate permease
   Glycolate(extracellular) [extracellular] + H(extracellular) [extracellular] -> Glycolate [no Compartment] + H [no Compartment]

19. Glycerol-3-phosphate transporter
   H(extracellular) [extracellular] + sn-Glycerol_3-phosphate [no Compartment] <-> H [no Compartment] + sn-Glycerol_3-phosphate(extracellular) [extracellular]

20. trk system potassium uptake protein TrkA
   H(extracellular) [extracellular] + K(extracellular) [extracellular] <-> H [no Compartment] + K [no Compartment]

21. hypothetical protein, similar to Na+/H+-dependent alanine carrier protein
   H(extracellular) [extracellular] + L-Alanine(extracellular) [extracellular] -> H [no Compartment] + L-Alanine [no Compartment]

22. branched-chain amino acid carrier protein
   H(extracellular) [extracellular] + L-Isoleucine(extracellular) [extracellular] -> H [no Compartment] + L-Isoleucine [no Compartment]

23. branched-chain amino acid carrier protein
   H(extracellular) [extracellular] + L-Leucine(extracellular) [extracellular] -> H [no Compartment] + L-Leucine [no Compartment]

24. lysine-specific permease
   H(extracellular) [extracellular] + L-Lysine(extracellular) [extracellular] -> H [no Compartment] + L-Lysine [no Compartment]

25. proline/betaine transporter
   H(extracellular) [extracellular] + L-Proline(extracellular) [extracellular] <-> H [no Compartment] + L-Proline [no Compartment]

26. branched-chain amino acid carrier protein
   H(extracellular) [extracellular] + L-Valine(extracellular) [extracellular] -> H [no Compartment] + L-Valine [no Compartment]

27. monovalent cation:H+ antiporter, CPA1 family
   H [no Compartment] + Na(extracellular) [extracellular] <-> H(extracellular) [extracellular] + Na [no Compartment]

28. hypothetical protein, similar to low-affinity inorganic phosphate transporter
   H(extracellular) [extracellular] + Orthophosphate(extracellular) [extracellular] -> H [no Compartment] + Orthophosphate [no Compartment]

29. Pyrimidine nucleoside transport protein: H+ symporter
   H(extracellular) [extracellular] + Pyrimidine(extracellular) [extracellular] -> H [no Compartment] + Pyrimidine [no Compartment]

30. Sugar-P:Pi antiporter: hexose phosphate transport protein
   H(extracellular) [extracellular] + Sorbose_1-phosphate [no Compartment] <-> H [no Compartment] + Sorbose_1-phosphate(extracellular) [extracellular]

31. Uracil permease: Cation Symporter-2 (NCS2) Family
   Ascorbate(extracellular) [extracellular] + H(extracellular) [extracellular] + Na(extracellular) [extracellular] + Uracil(extracellular) [extracellular] -> Ascorbate [no Compartment] + H [no Compartment] + Na [no Compartment] + Uracil [no Compartment]

32. uracil permease
   H(extracellular) [extracellular] + Uracil(extracellular) [extracellular] <-> H [no Compartment] + Uracil [no Compartment]

33. Xanthine permease: Cation Symporter-2 (NCS2) Family
   Ascorbate(extracellular) [extracellular] + H(extracellular) [extracellular] + Na(extracellular) [extracellular] + Xanthine(extracellular) [extracellular] -> Ascorbate [no Compartment] + H [no Compartment] + Na [no Compartment] + Xanthine [no Compartment]

34. R0373
   H [no Compartment] + Menaquinone [no Compartment] + NADH [no Compartment] -> 2 H(extracellular) [extracellular] + Menaquinol [no Compartment] + NAD [no Compartment]

35. NADHdehydrogenase
   H [no Compartment] + NADH [no Compartment] + Ubiquinone [no Compartment] -> 2 H(extracellular) [extracellular] + NAD [no Compartment] + Ubiquinol [no Compartment]

36. 2-oxoglutarate/malate translocator homolog
   Na(extracellular) [extracellular] + (S)-Malate(extracellular) [extracellular] -> Na [no Compartment] + (S)-Malate [no Compartment]

37. 2-oxoglutarate/malate translocator homolog
   2-Oxoglutarate(extracellular) [extracellular] + Na(extracellular) [extracellular] -> 2-Oxoglutarate [no Compartment] + Na [no Compartment]

38. hypothetical protein, similar to alkylphosphonate ABC tranporter
   ATP [no Compartment] + Alkylphosphonate(extracellular) [extracellular] -> ADP [no Compartment] + Alkylphosphonate [no Compartment] + Orthophosphate [no Compartment]

39. proton/sodium-glutamate symport protein
   Na(extracellular) [extracellular] + alpha-Methyl_glutamate(extracellular) [extracellular] -> Na [no Compartment] + alpha-Methyl_glutamate [no Compartment]

40. Arsenic efflux pump protein
   Antimonite [no Compartment] -> Antimonite(extracellular) [extracellular]

41. Arsenic efflux pump protein
   Arsenite [no Compartment] -> Arsenite(extracellular) [extracellular]

42. potassium-translocating P-type ATPase
   ATP [no Compartment] + H2O [no Compartment] + K(extracellular) [extracellular] -> ADP [no Compartment] + K [no Compartment] + Orthophosphate [no Compartment]

43. glycine betaine/carnitine/choline ABC transporter
   ATP [no Compartment] + Carnitine(extracellular) [extracellular] -> ADP [no Compartment] + Carnitine [no Compartment] + Orthophosphate [no Compartment]

44. glycine betaine/carnitine/choline ABC transporter , hypothetical Choline porter
   ATP [no Compartment] + Choline(extracellular) [extracellular] -> ADP [no Compartment] + Choline [no Compartment] + Orthophosphate [no Compartment]

45. spontaneous
   CO2(extracellular) [extracellular] <-> CO2 [no Compartment]

46. cobalt transport system permease protein
   ATP [no Compartment] + Cobalt(extracellular) [extracellular] -> ADP [no Compartment] + Cobalt [no Compartment] + Orthophosphate [no Compartment]

47. proton/sodium-glutamate symport protein
   D-Glutamate(extracellular) [extracellular] + Na(extracellular) [extracellular] -> D-Glutamate [no Compartment] + Na [no Compartment]

48. ribose permease
   ATP [no Compartment] + D-Ribose(extracellular) [extracellular] -> ADP [no Compartment] + D-Ribose [no Compartment] + Orthophosphate [no Compartment]

49. spontaneous
   Ethanol(extracellular) [extracellular] <-> Ethanol [no Compartment]

50. Iron (Fe3+)-hydroxamate porter
   ATP [no Compartment] + Fe3-ferrichrome(extracellular) [extracellular] -> ADP [no Compartment] + Fe3-ferrichrome [no Compartment] + Orthophosphate [no Compartment]

51. glycerol uptake facilitator
   Glycerol(extracellular) [extracellular] <-> Glycerol [no Compartment]

52. spontaneous
   H2O(extracellular) [extracellular] <-> H2O [no Compartment]

53. R0500
   Hg2(extracellular) [extracellular] -> Hg2 [no Compartment]

54. ferrous iron transport protein B homolog, Ferric iron (Fe3+) porter
   ATP [no Compartment] + H2O [no Compartment] + Iron(extracellular) [extracellular] -> ADP [no Compartment] + Iron [no Compartment] + Orthophosphate [no Compartment]

55. hypothetical protein, similar to Na+/H+-dependent alanine carrier protein
   L-Alanine(extracellular) [extracellular] + Na(extracellular) [extracellular] -> L-Alanine [no Compartment] + Na [no Compartment]

56. arginine/ornithine antiporter
   L-Arginine(extracellular) [extracellular] + L-Ornithine [no Compartment] <-> L-Arginine [no Compartment] + L-Ornithine(extracellular) [extracellular]

57. glutamate ABC transporter ATP-binding protein
   ATP [no Compartment] + L-Glutamate(extracellular) [extracellular] -> ADP [no Compartment] + L-Glutamate [no Compartment] + Orthophosphate [no Compartment]

58. proton/sodium-glutamate symport protein
   L-Glutamate(extracellular) [extracellular] + Na(extracellular) [extracellular] -> L-Glutamate [no Compartment] + Na [no Compartment]

59. hypothetical glutamine porter
   ATP [no Compartment] + L-Glutamine(extracellular) [extracellular] -> ADP [no Compartment] + L-Glutamine [no Compartment] + Orthophosphate [no Compartment]

60. High affinity proline permease: Proline:Na+ symporter
   L-Proline(extracellular) [extracellular] + Na(extracellular) [extracellular] -> L-Proline [no Compartment] + Na [no Compartment]

61. R0515
   Maltodextrin(extracellular) [extracellular] -> Maltodextrin [no Compartment]

62. Multiple sugar-binding transport ABC transporter
   ATP [no Compartment] + Melibiose(extracellular) [extracellular] -> ADP [no Compartment] + Melibiose [no Compartment] + Orthophosphate [no Compartment]

63. R0517
   Mg2(extracellular) [extracellular] -> Mg2 [no Compartment]

64. R0518
   Mn2(extracellular) [extracellular] -> Mn2 [no Compartment]

65. Molybdate Uptake Transporter
   ATP [no Compartment] + Molybdate(extracellular) [extracellular] -> ADP [no Compartment] + Molybdate [no Compartment] + Orthophosphate [no Compartment]

66. probabale ammonium transporter
   NH3(extracellular) [extracellular] <-> NH3 [no Compartment]

67. R0522
   Ni2(extracellular) [extracellular] -> Ni2 [no Compartment]

68. R0523
   Nicotinamide(extracellular) [extracellular] -> Nicotinamide [no Compartment]

69. R0524
   Nicotinate(extracellular) [extracellular] -> Nicotinate [no Compartment]

70. phosphate ABC transporter
   ATP [no Compartment] + Orthophosphate(extracellular) [extracellular] -> ADP [no Compartment] + 2 Orthophosphate [no Compartment]

71. spontaneous
   Oxygen(extracellular) [extracellular] <-> Oxygen [no Compartment]

72. trehalose-specific PTS
   Phosphoenolpyruvate [no Compartment] + alpha,alpha'-Trehalose(extracellular) [extracellular] -> Pyruvate [no Compartment] + alpha,alpha'-Trehalose_6-phosphate [no Compartment]

73. arbutin-specific PTS
   Arbutin(extracellular) [extracellular] + Phosphoenolpyruvate [no Compartment] -> Arbutin_6-phosphate [no Compartment] + Pyruvate [no Compartment]

74. fructose-specific PTS
   D-Fructose(extracellular) [extracellular] + Phosphoenolpyruvate [no Compartment] -> D-Fructose_1-phosphate [no Compartment] + Pyruvate [no Compartment]

75. glucose-specific PTS
   D-Glucose(extracellular) [extracellular] + Phosphoenolpyruvate [no Compartment] -> D-Glucose_6-phosphate [no Compartment] + Pyruvate [no Compartment]

76. beta-glucosides-specific PTS
   D-Glucoside(extracellular) [extracellular] + Phosphoenolpyruvate [no Compartment] -> D-Glucoside [no Compartment] + Pyruvate [no Compartment]

77. mannitol-specific PTS
   D-Mannitol(extracellular) [extracellular] + Phosphoenolpyruvate [no Compartment] -> D-Mannitol_1-phosphate [no Compartment] + Pyruvate [no Compartment]

78. mannose-specific PTS
   D-Mannose(extracellular) [extracellular] + Phosphoenolpyruvate [no Compartment] -> D-Mannose_6-phosphate [no Compartment] + Pyruvate [no Compartment]

79. lactose-specific PTS
   Lactose(extracellular) [extracellular] + Phosphoenolpyruvate [no Compartment] -> Lactose_6-phosphate [no Compartment] + Pyruvate [no Compartment]

80. maltose-specific PTS
   Maltose(extracellular) [extracellular] + Phosphoenolpyruvate [no Compartment] -> Maltose_6'-phosphate [no Compartment] + Pyruvate [no Compartment]

81. N-acetylglucosamine-specific PTS
   N-Acetyl-D-glucosamine(extracellular) [extracellular] + Phosphoenolpyruvate [no Compartment] -> N-Acetyl-D-glucosamine_6-phosphate [no Compartment] + Pyruvate [no Compartment]

82. hypothetical protein, similar to phosphonates transport permease
   ATP [no Compartment] + Phosphonate(extracellular) [extracellular] -> ADP [no Compartment] + Orthophosphate [no Compartment] + Phosphonate [no Compartment]

83. Polyamine (putrescine/spermidine) porter
   ATP [no Compartment] + Putrescine(extracellular) [extracellular] -> ADP [no Compartment] + Orthophosphate [no Compartment] + Putrescine [no Compartment]

84. Multiple sugar-binding transport ABC transporter
   ATP [no Compartment] + Raffinose(extracellular) [extracellular] -> ADP [no Compartment] + Orthophosphate [no Compartment] + Raffinose [no Compartment]

85. Polyamine (putrescine/spermidine) porter
   ATP [no Compartment] + Spermidine(extracellular) [extracellular] -> ADP [no Compartment] + Orthophosphate [no Compartment] + Spermidine [no Compartment]

86. sucrose-specific PTS
   Phosphoenolpyruvate [no Compartment] + Sucrose(extracellular) [extracellular] -> Pyruvate [no Compartment] + Sucrose_6-phosphate [no Compartment]

87. 2-oxoglutarate/malate translocator homolog
   Na(extracellular) [extracellular] + Sulfide(extracellular) [extracellular] -> Na [no Compartment] + Sulfide [no Compartment]

88. 2-oxoglutarate/malate translocator homolog
   Na(extracellular) [extracellular] + Sulfite(extracellular) [extracellular] -> Na [no Compartment] + Sulfite [no Compartment]

89. R0549
   Sulfur(extracellular) [extracellular] -> Sulfur [no Compartment]

90. Teichoic acid translocation ATP-binding protein (exporter)
   ATP [no Compartment] + Teichoic_acid [no Compartment] -> ADP [no Compartment] + Orthophosphate [no Compartment] + Teichoic_acid(extracellular) [extracellular]

91. R0551
   Thiamin(extracellular) [extracellular] -> Thiamin [no Compartment]

92. 2-oxoglutarate/malate translocator homolog
   Na(extracellular) [extracellular] + Thiosulfate(extracellular) [extracellular] -> Na [no Compartment] + Thiosulfate [no Compartment]

93. hypothetical protein, similar to Zn-binding lipoprotein adcA
   ATP [no Compartment] + Zn2(extracellular) [extracellular] -> ADP [no Compartment] + Orthophosphate [no Compartment] + Zn2 [no Compartment]

94. czrB
   Zn2(extracellular) [extracellular] -> Zn2 [no Compartment]

95. hypothetical protein, similar to nitrate transporter
   ATP [no Compartment] + Nitrate(extracellular) [extracellular] -> ADP [no Compartment] + Nitrate [no Compartment] + Orthophosphate [no Compartment]

96. nitrite extrusion protein
   Nitrate [no Compartment] + Nitrite(extracellular) [extracellular] <-> Nitrate(extracellular) [extracellular] + Nitrite [no Compartment]

Subsystem: Transport